8-oxo-dADP (Homo sapiens): relations recorded in HumanCyc
Pathway Commons derived these pairs by rule from the database's reactions. Any PMIDs belong to those reactions, and may not test the pair.

8-oxo-dADP is used to produce 8-oxo-dAMP(2-).